Pathway: peptidoglycan recycling
Organism: Mesorhizobium japonicum (strain LMG 29417 / CECT 9101 / MAFF 303099) (Mesorhizobium loti (strain MAFF 303099))

Class: Cell wall biogenesis

Member: Anhydro-N-acetylmuramic acid kinase, gene anmK (mll7241), UniProt Q986R4, EC 2.7.1.170
  1,6-anhydro-N-acetyl-beta-muramate + ATP + H2O = N-acetyl-D-muramate 6-phosphate + ADP + H(+) [RHEA:24952]
  Function: Catalyzes the specific phosphorylation of 1,6-anhydro-N-acetylmuramic acid (anhMurNAc) with the simultaneous cleavage of the 1,6-anhydro ring, generating MurNAc-6-P. Is required for the utilization of anhMurNAc either imported from the medium or derived from its own cell wall murein, and thus plays a role in cell wall recycling.
  Evidence for the pathway: by sequence model
Member: N-acetylmuramic acid 6-phosphate etherase, gene murQ (mll7248), UniProt Q986Q8, EC 4.2.1.126
  N-acetyl-D-muramate 6-phosphate + H2O = N-acetyl-D-glucosamine 6-phosphate + (R)-lactate [RHEA:26410]
  Evidence for the pathway: by sequence model
